Chrysoeriol (cpd02635) in ModelSEED biochemistry

formula C16H11O6, charge -1, mass 300.0; SMILES COc1cc(-c2cc(=O)c3c(O)cc([O-])cc3o2)ccc1O; InChIKey SCZVLDHREVKTSH-UHFFFAOYSA-M

Synonyms: 3'-O-Methylluteolin; 3'-O-methylluteolin; 4',5-dihydroxy-3'-methoxyflavon-7-olate anion; 5,7,4'-Trihydroxy-3'-methoxyflavone; 5,7,4'-trihydroxy-3'-methoxyflavone; 5-hydroxy-2-(4-hydroxy-3-methoxyphenyl)-4-oxo-4H-chromen-7-olate

KEGG C04293; MetaCyc 574-TRIHYDROXY-3-METHOXYFLAVONE; ChEBI 57799

Formed in:
- S-Adenosyl-L-methionine + Luteolin <=> S-Adenosyl-homocysteine + H+ + Chrysoeriol (rxn02561, EC 2.1.1.42)
Consumed in:
- O2 + Chrysoeriol + Reduced flavin <=> H2O + H+ + Flavin + 3'-O-Methyltricetin (rxn46074)